Reaction: Pail345p hs 18 1 20 4 + ADP = Pail45p hs 18 1 20 4 + ATP
Not balanced or not checked.
Compounds:
- Pail345p hs 18 1 20 4 (MNXM147555; biggM:pail345p_hs_18_1_20_4)
- ADP (MNXM40333; chebi:456216), C10H12N5O10P2, charge -3, SMILES NC1=NC=NC2=C1N=CN2[C@@H]1O[C@H](COP(=O)([O-])OP(=O)([O-])[O-])[C@@H](O)[C@H]1O
- Pail45p hs 18 1 20 4 (MNXM147564; biggM:pail45p_hs_18_1_20_4)
- ATP (MNXM3; chebi:30616), C10H12N5O13P3, charge -4, SMILES NC1=NC=NC2=C1N=CN2[C@@H]1O[C@H](COP(=O)([O-])OP(=O)([O-])OP(=O)([O-])[O-])[C@@H](O)[C@H]1O

The same reaction in each source database:
- BiGG: ADP C10H12N5O10P2 + H+ + Pail345p hs 18 1 20 4[c] = ATP C10H12N5O13P3 + Pail45p hs 18 1 20 4[c]

Names: PI4P5K 18 1 20 4

Source identifiers: BiGG PI4P5K_18_1_20_4
MetaNetX MNXR102782
